Candidate Homo sapiens genes, from OCR of the figure and alias matching: CDK4, IL1B, CCND1, PCNA, NDUFA13

Caption: Schematic representation of the mechanism of action of nimbolide in diethylnitrosamine and N-nitrosomorpholine induced hepatocellular carcinoma mice. Nimbolide treatment inhibits tumor growth in diethylnitrosamine and N-nitrosomorpholine induced Hepatocellular carcinoma (HCC) mice by targeting tight junctions (TJs) proteins [Zonula occludens-1 (ZO-1) and Occludin]. Nimbolide mediated up-regulation of ZO-1 represses the transcriptional activity of ZO-1 associated nucleic acid binding protein at a junctional site preventing its nuclear accumulation and thus preventing the induction of cell cycle related genes cyclin dependent kinase 4, cyclinD1 and proliferating cell nuclear antigen. Nimbolide treatment also restores barrier integrity by up-regulation TJs proteins which prevent translocation of growth factors and nutrients necessary for cell growth from apical to the basolateral domain. Further, nimbolide also targets the nuclear factor of kappa light polypeptide gene enhancer in B-cells pathway ameliorating inflammation in HCC mice. ZO-1: Zonula occludens 1; ZONAB: ZO-1 associated nucleic acid binding protein; CDK4: Cyclin dependent kinase; PCNA: Proliferating cell nuclear antigen; NF-κB: Nuclear factor of kappa light polypeptide gene enhancer in B-cells; IL-1β: Interleukin 1 beta; TNF-α: Tumor necrosis factor alpha; HCC: Hepatocellular carcinoma.
Paper: Nimbolide inhibits tumor growth by restoring hepatic tight junction protein expression and reduced inflammation in an experimental hepatocarcinogenesis. Amit Kumar Ram, et al. World J Gastroenterol. 2020 Dec 7;26(45):7131-7152. PMC7723674, Figure 8
Pathway figure: Mechanism of action of nimbolide in diethylnitrosamine and N-nitrosomorpholine induced hepatocellular carcinoma mice
